MNXR95952: L-arginine transport via ABC system

Reaction: H(+) [side 1] + ADP [side 1] + L-arginine [side 1] + phosphate [side 1] = ATP [side 1] + L-arginine [side 2] + H2O [side 1]
Mass and charge balanced. Transport between compartments.
EC numbers: 3.6.3.21 (Transferred entry: 7.4.2.1); 3.A.1.3.-; 7.4.2.1 (ABC-type polar-amino-acid transporter)

The same reaction in each source database:
- BiGG ARGabc (L-arginine transport via ABC system): ADP C10H12N5O10P2 [cytosol] + L-Arginine [cytosol] + H+ [cytosol] + Phosphate [cytosol] = ATP C10H12N5O13P3 [cytosol] + H2O H2O [cytosol] + L-Arginine [extracellular]
- BiGG ARGabcpp (L-arginine transport via ABC system (periplasm)): ADP C10H12N5O10P2 [cytosol] + L-Arginine [cytosol] + H+ [cytosol] + Phosphate [cytosol] = ATP C10H12N5O13P3 [cytosol] + H2O H2O [cytosol] + L-Arginine [periplasm]
- MetaCyc ABC-4-RXN: ATP [inside] + L-arginine [outside] + H2O [inside] => ADP [inside] + phosphate [inside] + L-arginine [inside] + H+ [inside]
- ModelSEED rxn05154 (ATP phosphohydrolase (polar-amino-acid-importing); 3.6.3.21-RXN.ce.metaexp.ARG_ARG; ABC-4-RXN.cp; Amino ABC transport; L-Arginine-ABC transport; L-arginine transport via ABC system; glutamate or arginine ABC transporter substrate binding protein; histidine permease; polar-amino-acid-transporting ATPase): H2O [inside] + ATP [inside] + L-Arginine [outside] = ADP [inside] + Phosphate [inside] + L-Arginine [inside] + H+ [inside]
- ModelSEED rxn08151 (ABC-4-RXN.cp; ATP phosphohydrolase (polar-amino-acid-importing); Amino ABC transport; L-Arginine-ABC transport; L-arginine transport via ABC system; glutamate or arginine ABC transporter substrate binding protein; histidine permease; polar-amino-acid-transporting ATPase): H2O [inside] + ATP [inside] + L-Arginine [outside] = ADP [inside] + Phosphate [inside] + L-Arginine [inside] + H+ [inside]
- ModelSEED rxn11236 (glutamate or arginine ABC transporter substrate binding protein; ABC-4-RXN.cp; ATP phosphohydrolase (polar-amino-acid-importing); Amino ABC transport; L-Arginine-ABC transport; L-arginine transport via ABC system; histidine permease; polar-amino-acid-transporting ATPase; rll_174): H2O [inside] + ATP [inside] + L-Arginine [outside] = ADP [inside] + Phosphate [inside] + L-Arginine [inside] + H+ [inside]
- VMH ARGabc: Water [cytosol] + ATP [cytosol] + L-arginine [extracellular] => h [cytosol] + ADP [cytosol] + hydrogenphosphate [cytosol] + L-arginine [cytosol]
- VMH ARGabcpp: Water [cytosol] + ATP [cytosol] + L-arginine [periplasm] => h [cytosol] + ADP [cytosol] + hydrogenphosphate [cytosol] + L-arginine [cytosol]
